NPTN: pathway-derived functional interactions
Reactome functional interaction network. Organism: Homo sapiens.

NPTN is functionally linked, without direction, to [same complex, shared input] ARHGEF9, GABRA1, GABRA2, GABRA3, GABRA4, GABRA5, GABRA6, GABRB1, GABRB2, GABRB3, GABRG2, GABRG3, GABRQ.